# The Dehydration in Polymeric Ion Nanochannels (D-PIN) Family (TC 2.B.149)

Transporter Classification Database family. Class 2: Electrochemical Potential-driven Transporters; subclass 2.B: Nonribosomally synthesized porters.

The Dehydration in Polymeric Ion Nanochannels (D-PIN) Family Lu et al. 2021reported experimentally resolved ion dehydration during transmembrane transport using modified in situ liquid ToF-SIMS in combination with MD simulations for mechanistic reasoning. Complete dehydration was not necessary for transport to occur across membranes with sub-nanometer pores. Partial shedding of water molecules from ion solvation shells, observed as a decrease in the average hydration number, allowed the alkali-metal ions studied here (lithium, sodium, and potassium) to permeate membranes with pores smaller than their solvated size. Ions generally cannot hold more than two water molecules during this sterically limited transport, but in nanopores larger than the size of the solvation shell, ionic mobility governs the ion hydration number distribution. Viscous effects, such as interactions with carboxyl groups inside the membrane, preferentially hinder the transport of the mono- and dihydrates. This novel technique for studying ion solvation in situ represents an advance for the nanofluidics field and may enable advances in ion separation, biosensing, and battery applications (Lu et al. 2021).